Ift22 (MGI:MGI:1914536)
Organism: Mus musculus
Type: Gene Ontology causal activity model

Annotated activities:
- Ift22 acts causally upstream of or within intraciliary transport [curator inference: PMID 19253336]
Other statements:
- Ift22 (located in centrosome) [direct assay: PMID 19253336]
- Ift22 (located in cilium) [direct assay: PMID 19253336]
- Ift22 (part of intraciliary transport particle B) [direct assay: PMID 19253336]